Caption: ERK signaling pathway and silicosis. ERK signaling pathway is involved in diverse cellular events. Growth factor and cytokines bind to RTK on the cell membrane, causing the combination of growth factor receptor bound protein 2 (Grb-2) and SOS to activate Ras. Active GTP-bound Ras triggers a cascade of Raf–MEK–ERK phosphorylation. ERK translocates into the nucleus to regulate the expression of genes. ERK signaling pathway participates in the formation and development of silicosis, including silica-elicited ROS activating the pathway and inducing the release of cytokines such as TNF-α, IL-6, and IL-8; differentiation of fibroblasts to myofibroblasts and accumulation of ECM; EMT process; and cell autophagy and apoptosis.
Paper: Extracellular signal-regulated kinase signaling pathway and silicosis. Yujia Xie, et al. Toxicol Res (Camb). 2021 May;10(3):487-494. PMC8201546, F1
Pathway figure: Extracellular signal-regulated kinase signaling pathway and silicosis
